A KEGG ortholog group

[Functional classification]
- KEGG Orthology (KO) > Brite Hierarchies > Protein families: signaling and cellular processes > Transporters
- Transporters > Major facilitator superfamily (MFS) > Drug transporters > Drug:H+ antiporter-1 (12 spanner) (DHA1) family

This ortholog is MFS transporter, DHA1 family, L-arabinose/isopropyl-beta-D-thiogalactopyranoside export protein.
KEGG ortholog K08159
Symbol: sotB

[Genes in model organisms]
- Escherichia coli K-12 MG1655: ydeA
- Pseudomonas aeruginosa PAO1: PA4113

[Cross-references]
- COG: COG2814
- TC: 2.A.1.2.15 2.A.1.2.18

[References]
- Bost S et al. Transcriptional activation of ydeA, which encodes a member of the major facilitator superfamily, interferes with arabinose accumulation and induction of the Escherichia coli arabinose PBAD promoter. J Bacteriol 181:2185-91 (1999) doi:10.1128/JB.181.7.2185-2191.1999
- Condemine G. Characterization of SotA and SotB, two Erwinia chrysanthemi proteins which modify isopropyl-beta-D-thiogalactopyranoside and lactose induction of the Escherichia coli lac promoter. J Bacteriol 182:1340-5 (2000) doi:10.1128/JB.182.5.1340-1345.2000
